Organism: Pseudomonas aeruginosa PAO1
Location: Cytoplasmic
General function: oxidation-reduction process
Specific function: metal ion binding, oxidoreductase activity

## Gene Ontology
Function: metal ion binding; oxidoreductase activity
Process: oxidation-reduction process

Protein: probable iron-containing alcohol dehydrogenase (PA1991)